L-threonine biosynthesis in Bacillus cereus (strain 03BB102)

Class: Amino-acid biosynthesis

Sub-pathway: L-threonine from L-aspartate
Step 4 of 5: Homoserine kinase, gene thrB (BCA_2032), UniProt C1ER94, EC 2.7.1.39
  L-homoserine + ATP = O-phospho-L-homoserine + ADP + H(+) [RHEA:13985]
  Location: Cytoplasm
  Function: Catalyzes the ATP-dependent phosphorylation of L-homoserine to L-homoserine phosphate.
  Evidence for the pathway: by sequence model
